EC 2.7.11.22: cyclin-dependent kinase (BRENDA) (part 19 of 23)

Cloning:
- 293T cells transfected with PFTK1 or mutant K146A, overexpression of PFTK1 by retroviral infection of U2OS cells; Homo sapiens [Shu 2007]
- baculoviral vector, expression in Sf9 insect cells; Mus musculus [Kato 1994]
- CDC2a cDNA expressed in Schizosaccharomyces pombe corrects the elongated morphology, caused by the temperature-sensitive cdc2-33 mutation; Arabidopsis thaliana [Hirayama 1991]
- CDK4, DNA and amino acid sequence determinations in pituitary adenomas, insulinomas, or Leydig cell tumours; Homo sapiens [Vax 2003]
- Cdk5 cDNA subcloned into pcDNA 3.1/HisA vector, HEK-293 cells cotransfected with tau protein, GSK3beta, and Cdk5; Homo sapiens [Li 2006]
- Cdk5, DNA sequence determination and analysis; Drosophila melanogaster, Mus musculus, Rattus norvegicus, Sus scrofa, Saccharomyces cerevisiae, Canis lupus familiaris, Caenorhabditis elegans, Doryteuthis pealeii, Danio rerio [Kesavapany 2004]
- Cdk5, DNA sequence determination and analysis, co-expression of Cdk5 and p35 in HEK293 cells; Homo sapiens [Kesavapany 2004]
- CDK5, p35, p25 and glucocorticoid receptor expressed in HCT116 cells and COS-7 cells; Rattus norvegicus [Kino 2007]
- Cdk7as expressed in HCT116 cells; Homo sapiens [Larochelle 2007]
- co-expression of Cdk5-p35 and HA-tagged Erb3, wild-type and mutants T871A and S1120A, or HA-tagged Erb2, wild-type and mutant S1176A, in COS-7 cells, in contrast to the wild-type substrates, the mutant substrates are not phosphorylated by Cdk5; Rattus norvegicus [Li 2003b]
- co-expression of dominant negative EGFP-tagged CDK5 and p25 in PC12 cells; Rattus norvegicus [Darios 2005]
- co-expression of His-tagged Cdk2/CycE in insect cells; Homo sapiens [Liberal 2012]
- co-transfection of HEK 293 cells with myc-Cdk5, His-p25, and either wild-type or parkin mutants; Homo sapiens [Avraham 2007]
- complementation of the deficient Saccharomyces cerevisiae cdc28-4 mutant strain by expression of CDKB; Ostreococcus tauri [Corellou 2005]
- DNA and amino acid sequence determination of CDKA1, expression analysis during cell cycle phases, phylogenetric tree, co-expression of CDKA1 and CDKB1 with cyclin D1 and cyc D3; Helianthus tuberosus [Freeman 2003]
- DNA and amino acid sequence determination of CDKB1, expression analysis during cell cycle phases, phylogenetric tree, co-expression of CDKA1 and CDKB1 with cyclin D1 and cyc D3; Helianthus tuberosus [Freeman 2003]
- DNA and amino acid sequence determination of isozyme alpha2-2, expression of FLAG-tagged or HA-tagged CDK11p110 in COS-7 or HEK293 cells, expression of CDK11p110 in Spodoptera frugiperda Sf9 cells via baculovirus infection system, expression of His6-tagged wild-type and mutant CDK11p110 in Escherichia coli strain BL21(DE3), optimization of an expression system producing enzyme free of CK2, overview; Homo sapiens [Sachs 2003]
- dominant-negative CDK5 mutant subcloned into a bidirectional vector expressing GFP in a Tet-Off system and expressed in AT6.3 cells, mice subcutaneous xenografts of AT6.3 cells expressing the dominant-negative CDK5 mutant; Homo sapiens [Strock 2006]
- expressed from Escherichia coli as GST fusion protein; Homo sapiens [Sengupta 2006]
- expressed in Escherichia coli; Arabidopsis thaliana [Cui 2007]
- expressed in Escherichia coli BL21(DE3) cells; Saccharomyces cerevisiae [Zheng 2013]
- expressed in HEK-293 cells; Rattus norvegicus [Avraham 2007]
- expressed in HEK-293T cells; Homo sapiens [Shu 2007]
- expressed in Sf8 insect cells; Homo sapiens [Petrone 2016]
- expressed in Sf9 insect cells; Homo sapiens [Vymetalova 2016]
- expressed in Tn5 insect cells; Homo sapiens [Fujino 2013]
- expression in Escherichia coli; Homo sapiens, Plasmodium falciparum, Saccharomyces cerevisiae [Tassan 1994, Ross-Macdonald 1994, Kaldis 1996]
- expression in Escherichia coli BL21 (DE3); Homo sapiens [Talapati 2020]
- expression of C-terminally His6-tagged wild-type and mutant CDK4 in insect cells using the baculovirus infection system with co-expression of cyclin D2, expression of CDK4 and inhibitor IkappaBalpha in the two-hybrid system in Saccharomyces cerevisiae; Homo sapiens [Li 2003a]
- expression of CDK11p58 and HBO1 in the two-hydrid system using Saccharomyces cerevisiae strain EGY48, overexpression of GST- or HA-tagged CDK11p58 in HeLa and COS-1 cells leads to increased histone acetyltransferase HBO1 activity towards free histones; Homo sapiens [Zong 2005]
- expression of CDK2/cyclin A, CDK7/cyclin H, and CDK9/cyclin T in baculovirus-infected insect cells, and expression of CDK5/p25 in Escherichia coli; Homo sapiens [Ngompaza-Diarra 2012]
- expression of Cdk5 in Spodoptera frugiperda Sf9 cells; Homo sapiens [Hisanaga 2010]
- expression of CDKA,1 and KCA1/KCA2 in a two-hybrid system in Saccharomyces cerevisiae revealing interactions between the enzyme and the kinesin-like proteins, CDKA,1 binding site mapping by expression of fragments of KCA1/2, overview, co-expression of GFP-tagged CDKA,1 and GFP-tagged KCA1/2 in BY-2 cells and determination of subcellular localization, overview; Arabidopsis thaliana [Vanstraelen 2004]
- expression of GFP- and Myc-tagged CDK2 in 293 cells; Homo sapiens [Flores 2010]
- expression of GST-tagged Cdk2 and GST-tagged cyclin A in Spodoptera frugiperda Sf9 cells using the baculovirus infection system; Homo sapiens [Narayanan 2005]
- expression of GST-tagged CDK5 and p25 in Escherichia coli strain BL21; Mus musculus [Fu 2004]
- expression of GST-tagged Pho85 and Pho80 in Escherichia coli strain BL21(DE3); Saccharomyces cerevisiae [Menoyo 2013]
- expression of HA-tagged CDK6 in 293T cells, stable overexpression of CDK6 in LNCaP cells leads to altered cell colony formation and stimulation of cell growth; Homo sapiens [Lim 2005]
- expression of His6-tagged mrk and His6-tagged PK5 in Escherichia coli, co-expression with GST-tagged cyclin-1; Plasmodium falciparum [Woodard 2003]
- expression of tagged isozyme CDKA;1 as inducible enzyme in wild-type Physcomitrella patens; Physcomitrium patens [Ishikawa 2011]
- expression of the dominant negative allele CDKA;1.N146 of CDKA;1 in transgenic Arabidopsis thaliana plants using Agrobacterium tumefaciens-mediated transformation and the pBIN+ vector with a 3' NOS terminator; Arabidopsis thaliana [Gaamouche 2010]
- full-length PNQALRE cDNA (splice variant 1) expressed in HEK 293, U2OS and HCT116 cells, PNQALRE and components of the CAK trimer coexpressed in insect Sf9 cells; Mus musculus [Wohlbold 2006]
- functional co-expression of CDK2 in 293A, 293T or U2OS cells with myc- or GST-tagged cyclin A or E and with FLAG-tagged human eEF2; Homo sapiens [Hizli 2013]
- gene CDKB1,1 transcription is controlled by the E2F pathway with transcription factor E2Fa-DPa binding to the CDKB1,1 promoter, thus there is crosstalk between the G1-S and G2-M transition points, promoter analysis; Arabidopsis thaliana [Boudolf 2004]
- gene encoding the 58 kDa alpha subunit; Saccharomyces cerevisiae [Lee 1991]
- gene R2, transient overexpression of R2 CDK in Nicotiana tabacum leaf explants using the glucocorticoid-mediated transcriptional induction system in the Agrobacterium tumefaciens infection system, co-expression of cyclin H, gene cycH; Oryza sativa [Yamaguchi 2003]
- genes phoA and phoB, DNA and amino acid sequence determination and analysis; Aspergillus nidulans [Dou 2003]
- HeLa cells co-transfected with pCMV-GFP, pCMV-Cyclin A, mutant pCMV-Cdk2-dn or pCMV-p21WAF1/CIP1; Homo sapiens [Choi 2007]
- in vitro transcription and translation of CDK2 in rabbit reticulocyte lysate, expression of HA-tagged wild-type and mutant CDK2 in Sf9 insect cells; Homo sapiens [Harwell 2004]
- isolation of cDNA; Xenopus laevis, Zea mays, Arabidopsis thaliana, Homo sapiens, Mus musculus [Shuttleworth 1990, Colasanti 1991, Hirayama 1991, Grana 1994a, Stepanova 1994, Okuda 1992]
- overexpressed in CHO cells; Homo sapiens [Bunnell 1990]
- overexpression in HeLa cells; Homo sapiens [Moore 2007]
- overexpression of the dominant-negative CDKA mutant D146N or the double mutant D146N/T161A fused with GFP in BY-2 cells, Escherichia coli expressing GST-fused CDKA and CDKB; Nicotiana tabacum [Harashima 2007]
- overexpression of wild-type cyclin D1/CDK4 in HeLa cells, coexpression of cyclin D1 or cyclin D1T286A along with either CDK4 or CDK4(K35M) in HeLa cells; Homo sapiens [Aggarwal 2010]
- phylogenetic tree of kinases derived from the kinase core sequence, overview, overexpression as GST-fusion protein under control of the galactose-inducible GAL1 promotor in Escherichia coli, determination of 5'-end sequences; Saccharomyces cerevisiae [Zhu 2000]
- regulation of p35 expression, overview; Mus musculus, Homo sapiens, Rattus norvegicus [Hisanaga 2003]
- site-directed mutant proteins, expressed by transient transfection of COS cells; Homo sapiens [Gu 1992]
- transfection of the erlotinib-sensitive A-431, SK-BR-3, and BT-474 cells with wild-type CDK2, restoration of CDK2 activity and partially restoration of cell proliferation; Homo sapiens [Yamasaki 2007]
- transient expression of CDK5 and p25 in HTAU cells; Mus musculus [Shelton 2004]
- transient expression of FLAG-CDK8 or kinase-deficient FLAG-CDK8 in HeLa cells; Homo sapiens [Rovnak 2012]

Purification:
- by immunoprecipitation; Homo sapiens [Sengupta 2006]
- by metal-ion affinity and subsequent gel filtration; Mus musculus [Wohlbold 2006]
- Cdk5 from rat brain; Rattus norvegicus [Hisanaga 2003]
- CDKA and CDKB by affinity chromatography; Ostreococcus tauri [Corellou 2005]
- co-purification of recombinant His-tagged Cdk2/CycE from insect cells; Homo sapiens [Liberal 2012]
- glutathione-Sepharose column chromatography; Homo sapiens [Petrone 2016]
- native and active CDK1 and CDK2 from NT2 cells by affinity chromatography; Homo sapiens [Gompel 2004]
- native CDK1-cyclin B from cell homogenates by p9CKShs1 affinity chromatography; Marthasterias glacialis [Brana 2005]
- native CDK1/cyclin B from oocyte by affinity chromatography; Asteroidea [Ngompaza-Diarra 2012]
- Ni-NTA column chromatography; Homo sapiens [Vymetalova 2016]
- partial purification of Cdk5-p35 from brain homogenates, solubilization by NP-40 0.5% in presence of 0.6 M NaCl; Rattus norvegicus [Zhu 2005]
- protein G/protein A-agarose bead chromatography; Homo sapiens [Yamasaki 2007]
- recombinant C-terminally His6-tagged CDK4 from insect cells by affinity chromatography; Homo sapiens [Li 2003a]
- recombinant Cdk5 from Spodoptera frugiperda Sf9 cells; Homo sapiens [Hisanaga 2010]
- recombinant GST-tagged Cdk2 and GST-tagged cyclin A from Sf9 insect cellsby glutathione affinity chromatography; Homo sapiens [Narayanan 2005]
- recombinant GST-tagged CDK5 and p25 from Escherichia coli strain BL21 by glutathione affinity chromatography; Mus musculus [Fu 2004]
- recombinant GST-tagged Pho85 and Pho80 from Escherichia coli strain BL21(DE3) by glutathione affinity chromatography; Saccharomyces cerevisiae [Menoyo 2013]
- recombinant His6-tagged mrk, His6-tagged PK5, and GST-tagged cyclin-1 from Escherichia coli; Plasmodium falciparum [Woodard 2003]
- recombinant His6-tagged wild-type and mutant CDK11p110 from Escherichia coli strain BL21(DE3) by nickel affinity chromatography, co-purification of CK2, overview; Homo sapiens [Sachs 2003]
- subcellular fractionation; Homo sapiens [Van Dross 2005]
- Talon column chromatography and Superdex 200 gel filtration; Saccharomyces cerevisiae [Zheng 2013]
- tandem purification of Cdk1 with cyclin B2 or cyclin B5 by affinity chromatography; Saccharomyces cerevisiae [Loog 2005]

Application:
- CDK5 exerts some of its biologic activities in neuronal cells through the glucocorticoid receptor, dynamically modulating glucocorticoid receptor transcriptional activity in a target promoter dependent fashion; Rattus norvegicus [Kino 2007]
- Cdk2 activity is involved in the mitochondrial translocation of Bax, which plays an important role in the mitochondrial membrane permeability transition during apoptotic progression; Homo sapiens [Choi 2007]
- PFTK1 acts as a CDK that regulates cell cycle progression and cell proliferation; Homo sapiens [Shu 2007]
- S phase onset coincides with activation of Cdk2, whereas Cdk1 triggers mitosis, Cdk7 is the Cdk1 and 2-activating kinase in vivo; Homo sapiens [Larochelle 2007]
- cell-cycle effects in early embryos under normal conditions and after irridation are paralleled by changes in the activity of the central cell-cycle driving enzyme complex, the cdk1/cyclin B1 complex; Mus musculus [Baatout 2007]
- no support of the proposed function of PNQALRE/CCRK in activating CDKs, but instead reinforcement of the notion that Cdk7 is the major, and to date the only, CAK in mammalian cells; Mus musculus [Wohlbold 2006]
- zebrafish cdk5 is 96% identical to its human counterpart, Xenopus and most other vertebrate cdk5, the enzyme plays a crucial role in the development of the peripheral nervous system; Danio rerio [Kanungo 2007]
- analysis (development of a protein chip consisting of a silicone elastomer microwell array with recombinant enzyme covalently attached to the wells via a 3-glycidoxypropyltrimethoxysilane crosslinker for large scale activity assay, overview); Saccharomyces cerevisiae [Zhu 2000]
- analysis (the methodologies embodied in transitional dynamic analysis and positional impact vertex for entropy transfer provide a quick approach to identify local fluctuation change important for protein function and residue contacts of CDK2 that contributes to these changes. Further, these approaches can be used to check for possible errors in protein dynamic simulations of CDK2 and have the potential to facilitate a better understanding of the contribution of entropy to protein allostery and function); Homo sapiens [Gu 2007]
- drug development (CDK2 is a target for development of small molecule inhibitors binding to the ATP binding pocket, determinations of binding structures and design of an inhibitor scaffold, overview); Homo sapiens [Furet 2003]
- drug development (CDKs are important targets for the design of drug with antimitotic and antineurodegenerative effects); Homo sapiens [Lu 2005]
- medicine (CDK9 is a key transcriptional regulator and potential drug target in oncology, virology and cardiology); Homo sapiens [Wang 2008a]
- medicine (CDK9 represents a novel therapeutic target in chronic inflammatory diseases such as Rheumatoid Arthritis); Homo sapiens [Wang 2012]
- medicine (Cdk dysregulation in the generation of genomic instability, increased Cdk activity may critically reduce licensing of origins of DNA replication, drive re-replication, or mediate overexpression of checkpoint proteins, inducing deleterious cell cycle delay. These effects may fuel tumorigenesis); Homo sapiens [Enders 2006]
- medicine (Cdk2 signaling pathways are critical regulators of cardiac ischemia/reperfusion injury in vivo); Mus musculus [Liem 2008]
- medicine (Cdk5 in combination with p25 is a proapoptotic factor that promotes endoplasmic reticulum stress-induced neuronal cell death in nuclei); Rattus norvegicus [Saito 2007]
- medicine (Cdk5 is a regulator of the parkin ubiquitin-ligase activity and modulates its ability to accumulate into and modify inclusions. Phosphorylation by Cdk5 may contribute to the accumulation of toxic parkin substrates and decrease the ability of dopaminergic cells to cope with toxic insults in Parkinson disease); Homo sapiens [Avraham 2007]
- medicine (causal role in Alzheimer's disease); Homo sapiens [Liu 2008]
- medicine (cdk activity is required at multiple steps during human cytomegalovirus infection, including the expression, modification, and localization of virus-encoded proteins); Homo sapiens [Sanchez 2006]
- medicine (cdk5 contributes to the pathobiology of focal cortical dysplasia); Mus musculus [Sen 2008]
- medicine (combined action of the two protein kinases cdk5 and GSK-3 may be involved in the abnormal hyperphosphorylation of microtubule associated tau protein in Alzheimer disease); Homo sapiens [Sengupta 2006]
- medicine (cyclin A/Cdk2 has profound effects on progesterone receptor activity and may have clinical implications for patients receiving antiprogestin therapies, multifaceted role for Cdk2 in the regulation of progesterone receptor transcriptional activity); Homo sapiens [Moore 2007]
- medicine (interactions among Cdk2, dynein light chain 1, and cip-interacting zinc finger protein 1 play a regulatory role in cell cycle progression of cancer cells presumably by influencing the levels of nuclear p21WAF1); Homo sapiens [den Hollander 2006]
- medicine (plays an important role in prostate cancer motility and metastasis, is important for spontaneous metastasis in vivo); Homo sapiens [Strock 2006]
- medicine (role for Cdk5/p35 activity in primary afferent nociceptive signaling, Cdk5/p35 may be a target for the development of analgesic drugs); Mus musculus, Rattus norvegicus [Pareek 2006]
- medicine (role for cdk5 and Rho-GDI in senescence, cdk5-dependent decrease in ezrin-bound Rho-GDI can lead to increased Rho-GDI/Rac1 complexes and consequent Rac1 inhibition); Homo sapiens [Yang 2006]
- medicine (the CDK-cyclins are targets for pharmacological and gene therapy strategies for the treatment of cardiovascular disease); Homo sapiens [Andres 2004]
- medicine (the p25/Cdk5 complex is an important mediator of dopamine and glutamate neurotoxicity associated to Huntigton's disease); Mus musculus, Homo sapiens [Paoletti 2008]

References:
[Shuttleworth 1990] Shuttleworth, J.; Godfrey, R.; Colman, A. p40MO15, a cdc2-related protein kinase involved in negative regulation of meiotic maturation of Xenopus oocytes (1990), EMBO J., 9, 3233-3240.
[Bunnell 1990] Bunnell, B.A.; Heath, L.S.; Adams, D.E.; Lahti, J.M.; Kidd, V.J. Increased expression of a 58-kDa protein kinase leads to changes in the CHO cell cycle (1990), Proc. Natl. Acad. Sci. USA, 87, 7467-7471.
[Colasanti 1991] Colasanti, J.; Tyers, M.; Sundaresan, V. Isolation and characterization of cDNA clones encoding a functional p34cdc2 homologue from Zea mays (1991), Proc. Natl. Acad. Sci. USA, 88, 3377-3381.
[Hirayama 1991] Hirayama, T.; Imajuku, Y.; Anai, T.; Matsui, M.; Oka, A. Identification of two cell-cycle-controlling cdc2 gene homologs in Arabidopsis thaliana (1991), Gene, 105, 159-165.
[Gu 1992] Gu, Y.; Rosenblatt, J.; Morgan, D.O. Cell cycle regulation of CDK2 activity by phosphorylation of Thr160 and Tyr15 (1992), EMBO J., 11, 3995-4005.
[Kato 1994] Kato, J.Y.; Matsuoka, M.; Strom, D.K.; Sherr, C.J. Regulation of cyclin D-dependent kinase 4 (cdk4) by cdk4-activating kinase (1994), Mol. Cell. Biol., 14, 2713-2721.
[Tassan 1994] Tassan, J.P.; Schultz, S.J.; Bartek, J.; Nigg, E.A. Cell cycle analysis of the activity, subcellular localization, and subunit composition of human CAK (CDK-activating kinase) (1994), J. Cell. Biol., 127, 467-478.
[Grana 1994a] Grana, X.; De Luca, A.; Sang, N.; Fu, Y.; Claudio, P.P.; Rosenblatt, J.; Morgan, D.O.; Giordano, A. PITALRE, a nuclear CDC2-related protein kinase that phosphorylates the retinoblastoma protein in vitro (1994), Proc. Natl. Acad. Sci. USA, 91, 3834-3838.
[Stepanova 1994] Stepanova, L.; Ershler, M.A.; Belyavsky, A.V. Sequence of the cDNA encoding murine CRK4 protein kinase (1994), Gene, 149, 321-324.
[Lee 1991] Lee, J.M.; Greenleaf, A.L. CTD kinase large subunit is encoded by CTK1, a gene required for normal growth of Saccharomyces cerevisiae (1991), Gene Expr., 1, 149-167.
[Okuda 1992] Okuda, T.; Cleveland, J.L.; Downing, J.R. PCTAIRE-1 and PCTAIRE-3, two members of a novel cdc2/CDC28-related protein kinase gene family (1992), Oncogene, 7, 2249-2258.
[Ross-Macdonald 1994] Ross-Macdonald, P.B.; Graeser, R.; Kappes, B.; Franklin, R.; Williamson, D.H. Isolation and expression of a gene specifying a cdc2-like protein kinase from the human malaria parasite Plasmodium falciparum (1994), Eur. J. Biochem., 220, 693-701.
[Kaldis 1996] Kaldis, P.; Sutton, A.; Solomon, M.J. The Cdk-activating kinase (CAK) from budding yeast (1996), Cell, 86, 553-564.
[Darios 2005] Darios, F.; Muriel, M.P.; Khondiker, M.E.; Brice, A.; Ruberg, M. Neurotoxic calcium transfer from endoplasmic reticulum to mitochondria is regulated by cyclin-dependent kinase 5-dependent phosphorylation of tau (2005), J. Neurosci., 25, 4159-4168.
[Shelton 2004] Shelton, S.B.; Krishnamurthy, P.; Johnson, G.V. Effects of cyclin-dependent kinase-5 activity on apoptosis and tau phosphorylation in immortalized mouse brain cortical cells (2004), J. Neurosci. Res., 76, 110-120.
[Zhu 2000] Zhu, H.; Klemic, J.F.; Chang, S.; Bertone, P.; Casamayor, A.; Klemic, K.G.; Smith, D.; Gerstein, M.; Reed, M.A.; Snyder, M. Analysis of yeast protein kinases using protein chips (2000), Nat. Genet., 26, 283-289.
[Li 2003a] Li, J.; Joo, S.H.; Tsai, M.D. An NF-kappaB-specific inhibitor, IkappaBalpha, binds to and inhibits cyclin-dependent kinase 4 (2003), Biochemistry, 42, 13476-13483.
[Sachs 2003] Sachs, N.A.; Vaillancourt, R.R. Cyclin-dependent kinase 11p110 activity in the absence of CK2 (2003), Biochim. Biophys. Acta, 1624, 98-108.
[Kesavapany 2004] Kesavapany, S.; Li, B.S.; Amin, N.; Zheng, Y.L.; Grant, P.; Pant, H.C. Neuronal cyclin-dependent kinase 5: role in nervous system function and its specific inhibition by the Cdk5 inhibitory peptide (2004), Biochim. Biophys. Acta, 1697, 143-153.
[Andres 2004] Andres, V. Control of vascular cell proliferation and migration by cyclin-dependent kinase signalling: new perspectives and therapeutic potential (2004), Cardiovasc. Res., 63, 11-21.
[Furet 2003] Furet, P. X-ray crystallographic studies of CDK2, a basis for cyclin-dependent kinase inhibitor design in anti-cancer drug research (2003), Curr. Med. Chem. Anticancer Agents, 3, 15-23.
[Zong 2005] Zong, H.; Li, Z.; Liu, L.; Hong, Y.; Yun, X.; Jiang, J.; Chi, Y.; Wang, H.; Shen, X.; Hu, Y.; Niu, Z.; Gu, J. Cyclin-dependent kinase 11(p58) interacts with HBO1 and enhances its histone acetyltransferase activity (2005), FEBS Lett., 579, 3579-3588.
[Dou 2003] Dou, X.; Wu, D.; An, W.; Davies, J.; Hashmi, S.B.; Ukil, L.; Osmani, S.A. The PHOA and PHOB cyclin-dependent kinases perform an essential function in Aspergillus nidulans (2003), Genetics, 165, 1105-1115.
[Li 2003b] Li, B.S.; Ma, W.; Jaffe, H.; Zheng, Y.; Takahashi, S.; Zhang, L.; Kulkarni, A.B.; Pant, H.C. Cyclin-dependent kinase-5 is involved in neuregulin-dependent activation of phosphatidylinositol 3-kinase and Akt activity mediating neuronal survival (2003), J. Biol. Chem., 278, 35702-35709.
[Harwell 2004] Harwell, R.M.; Mull, B.B.; Porter, D.C.; Keyomarsi, K. Activation of cyclin-dependent kinase 2 by full length and low molecular weight forms of cyclin E in breast cancer cells (2004), J. Biol. Chem., 279, 12695-12705.
[Vax 2003] Vax, V.V.; Bibi, R.; Diaz-Cano, S.; Gueorguiev, M.; Kola, B.; Borboli, N.; Bressac-de Paillerets, B.; Walker, G.J.; Dedov, II; Grossman, A.B.; Korbonits, M. Activating point mutations in cyclin-dependent kinase 4 are not seen in sporadic pituitary adenomas, insulinomas or Leydig cell tumours (2003), J. Endocrinol., 178, 301-310.
[Freeman 2003] Freeman, D.; Riou-Khamlichi, C.; Oakenfull, E.A.; Murray, J.A. Isolation, characterization and expression of cyclin and cyclin-dependent kinase genes in Jerusalem artichoke (Helianthus tuberosus L.) (2003), J. Exp. Bot., 54, 303-308.
[Woodard 2003] Woodard, C.L.; Li, Z.; Kathcart, A.K.; Terrell, J.; Gerena, L.; Lopez-Sanchez, M.; Kyle, D.E.; Bhattacharjee, A.K.; Nichols, D.A.; Ellis, W.; Prigge, S.T.; Geyer, J.A.; Waters, N.C. Oxindole-based compounds are selective inhibitors of Plasmodium falciparum cyclin dependent protein kinases (2003), J. Med. Chem., 46, 3877-3882.
[Brana 2005] Brana, M.F.; Cacho, M.; Garcia, M.L.; Mayoral, E.P.; Lopez, B.; de Pascual-Teresa, B.; Ramos, A.; Acero, N.; Llinares, F.; Munoz-Mingarro, D.; Lozach, O.; Meijer, L. Pyrazolo[3,4-c]pyridazines as novel and selective inhibitors of cyclin-dependent kinases (2005), J. Med. Chem., 48, 6843-6854.
[Lu 2005] Lu, H.; Chang, D.J.; Baratte, B.; Meijer, L.; Schulze-Gahmen, U. Crystal structure of a human cyclin-dependent kinase 6 complex with a flavonol inhibitor, fisetin (2005), J. Med. Chem., 48, 737-743.
[Van Dross 2005] Van Dross, R.; Yao, S.; Asad, S.; Westlake, G.; Mays, D.J.; Barquero, L.; Duell, S.; Pietenpol, J.A.; Browning, P.J. Constitutively active K-cyclin/cdk6 kinase in Kaposi sarcoma-associated herpesvirus-infected cells (2005), J. Natl. Cancer Inst., 97, 656-666.
[Zhu 2005] Zhu, Y.S.; Saito, T.; Asada, A.; Maekawa, S.; Hisanaga, S. Activation of latent cyclin-dependent kinase 5 (Cdk5)-p35 complexes by membrane dissociation (2005), J. Neurochem., 94, 1535-1545.
[Narayanan 2005] Narayanan, R.; Adigun, A.A.; Edwards, D.P.; Weigel, N.L. Cyclin-dependent kinase activity is required for progesterone receptor function: novel role for cyclin A/Cdk2 as a progesterone receptor coactivator (2005), Mol. Cell. Biol., 25, 264-277.
[Loog 2005] Loog, M.; Morgan, D.O. Cyclin specificity in the phosphorylation of cyclin-dependent kinase substrates (2005), Nature, 434, 104-108.
[Hisanaga 2003] Hisanaga, S.; Saito, T. The regulation of cyclin-dependent kinase 5 activity through the metabolism of p35 or p39 Cdk5 activator (2003), Neurosignals, 12, 221-229.
[Gompel 2004] Gompel, M.; Soulie, C.; Ceballos-Picot, I.; Meijer, L. Expression and activity of cyclin-dependent kinases and glycogen synthase kinase-3 during NT2 neuronal differentiation (2004), Neurosignals, 13, 134-143.
[Boudolf 2004] Boudolf, V.; Vlieghe, K.; Beemster, G.T.; Magyar, Z.; Torres Acosta, J.A.; Maes, S.; Van Der Schueren, E.; Inze, D.; De Veylder, L. The plant-specific cyclin-dependent kinase CDKB1;1 and transcription factor E2Fa-DPa control the balance of mitotically dividing and endoreduplicating cells in Arabidopsis (2004), Plant Cell, 16, 2683-2692.
[Vanstraelen 2004] Vanstraelen, M.; Torres Acosta, J.A.; De Veylder, L.; Inze, D.; Geelen, D. A plant-specific subclass of C-terminal kinesins contains a conserved a-type cyclin-dependent kinase site implicated in folding and dimerization (2004), Plant Physiol., 135, 1417-1429.
[Corellou 2005] Corellou, F.; Camasses, A.; Ligat, L.; Peaucellier, G.; Bouget, F.Y. Atypical regulation of a green lineage-specific B-type cyclin-dependent kinase (2005), Plant Physiol., 138, 1627-1636.
[Yamaguchi 2003] Yamaguchi, M.; Kato, H.; Yoshida, S.; Yamamura, S.; Uchimiya, H.; Umeda, M. Control of in vitro organogenesis by cyclin-dependent kinase activities in plants (2003), Proc. Natl. Acad. Sci. USA, 100, 8019-8023.
[Fu 2004] Fu, A.K.; Fu, W.Y.; Ng, A.K.; Chien, W.W.; Ng, Y.P.; Wang, J.H.; Ip, N.Y. Cyclin-dependent kinase 5 phosphorylates signal transducer and activator of transcription 3 and regulates its transcriptional activity (2004), Proc. Natl. Acad. Sci. USA, 101, 6728-6733.
[Lim 2005] Lim, J.T.; Mansukhani, M.; Weinstein, I.B. Cyclin-dependent kinase 6 associates with the androgen receptor and enhances its transcriptional activity in prostate cancer cells (2005), Proc. Natl. Acad. Sci. USA, 102, 5156-5161.
[Choi 2007] Choi, J.S.; Shin, S.; Jin, Y.H.; Yim, H.; Koo, K.T.; Chun, K.H.; Oh, Y.T.; Lee, W.H.; Lee, S.K. Cyclin-dependent protein kinase 2 activity is required for mitochondrial translocation of Bax and disruption of mitochondrial transmembrane potential during etoposide-induced apoptosis (2007), Apoptosis, 12, 1229-1241.
[Li 2006] Li, T.; Hawkes, C.; Qureshi, H.Y.; Kar, S.; Paudel, H.K. Cyclin-dependent protein kinase 5 primes microtubule-associated protein tau site-specifically for glycogen synthase kinase 3beta (2006), Biochemistry, 45, 3134-3145.
[Gu 2007] Gu, J.; Bourne, P.E. Identifying allosteric fluctuation transitions between different protein conformational states as applied to cyclin dependent kinase 2 (2007), BMC Bioinformatics, 8, 45.
[Yang 2006] Yang, H.S.; Hinds, P.W. Phosphorylation of ezrin by cyclin-dependent kinase 5 induces the release of Rho GDP dissociation inhibitor to inhibit Rac1 activity in senescent cells (2006), Cancer Res., 66, 2708-2715.
[den Hollander 2006] den Hollander, P.; Kumar, R. Dynein light chain 1 contributes to cell cycle progression by increasing cyclin-dependent kinase 2 activity in estrogen-stimulated cells (2006), Cancer Res., 66, 5941-5949.
[Strock 2006] Strock, C.J.; Park, J.I.; Nakakura, E.K.; Bova, G.S.; Isaacs, J.T.; Ball, D.W.; Nelkin, B.D. Cyclin-dependent kinase 5 activity controls cell motility and metastatic potential of prostate cancer cells (2006), Cancer Res., 66, 7509-7515.
[Wohlbold 2006] Wohlbold, L.; Larochelle, S.; Liao, J.C.; Livshits, G.; Singer, J.; Shokat, K.M.; Fisher, R.P. The cyclin-dependent kinase (CDK) family member PNQALRE/CCRK supports cell proliferation but has no intrinsic CDK-activating kinase (CAK) activity (2006), Cell Cycle, 5, 546-554.
[Sengupta 2006] Sengupta, A.; Novak, M.; Grundke-Iqbal, I.; Iqbal, K. Regulation of phosphorylation of tau by cyclin-dependent kinase 5 and glycogen synthase kinase-3 at substrate level (2006), FEBS Lett., 580, 5925-5933.
[Enders 2006] Enders, G.H.; Maude, S.L. Traffic safety for the cell: influence of cyclin-dependent kinase activity on genomic stability (2006), Gene, 371, 1-6.
[Baatout 2007] Baatout, S.; Mueller, W.; Michaux, A.; Buset, J.; Schoonjans, W.; Jacquet, P. Histone H1 and cdk1 kinase activities in early embryos of four mouse strains after X-irradiation (2007), In Vivo, 21, 571-582.
[Avraham 2007] Avraham, E.; Rott, R.; Liani, E.; Szargel, R.; Engelender, S. Phosphorylation of Parkin by the cyclin-dependent kinase 5 at the linker region modulates its ubiquitin-ligase activity and aggregation (2007), J. Biol. Chem., 282, 12842-12850.
[Sanchez 2006] Sanchez, V.; Spector, D.H. Cyclin-dependent kinase activity is required for efficient expression and posttranslational modification of human cytomegalovirus proteins and for production of extracellular particles (2006), J. Virol., 80, 5886-5896.
[Yamasaki 2007] Yamasaki, F.; Zhang, D.; Bartholomeusz, C.; Sudo, T.; Hortobagyi, G.N.; Kurisu, K.; Ueno, N.T. Sensitivity of breast cancer cells to erlotinib depends on cyclin-dependent kinase 2 activity (2007), Mol. Cancer Ther., 6, 2168-2177.
[Larochelle 2007] Larochelle, S.; Merrick, K.A.; Terret, M.E.; Wohlbold, L.; Barboza, N.M.; Zhang, C.; Shokat, K.M.; Jallepalli, P.V.; Fisher, R.P. Requirements for Cdk7 in the assembly of Cdk1/cyclin B and activation of Cdk2 revealed by chemical genetics in human cells (2007), Mol. Cell, 25, 839-850.
[Kino 2007] Kino, T.; Ichijo, T.; Amin, N.D.; Kesavapany, S.; Wang, Y.; Kim, N.; Rao, S.; Player, A.; Zheng, Y.L.; Garabedian, M.J.; Kawasaki, E.; Pant, H.C.; Chrousos, G.P. Cyclin-dependent kinase 5 differentially regulates the transcriptional activity of the glucocorticoid receptor through phosphorylation: clinical implications for the nervous system response to glucocorticoids and stress (2007), Mol. Endocrinol., 21, 1552-1568.
[Kanungo 2007] Kanungo, J.; Li, B.S.; Goswami, M.; Zheng, Y.L.; Ramchandran, R.; Pant, H.C. Cloning and characterization of zebrafish (Danio rerio) cyclin-dependent kinase 5 (2007), Neurosci. Lett., 412, 233-238.
[Harashima 2007] Harashima, H.; Shinmyo, A.; Sekine, M. Phosphorylation of threonine 161 in plant cyclin-dependent kinase A is required for cell division by activation of its associated kinase (2007), Plant J., 52, 435-448.
[Pareek 2006] Pareek, T.K.; Keller, J.; Kesavapany, S.; Pant, H.C.; Iadarola, M.J.; Brady, R.O.; Kulkarni, A.B. Cyclin-dependent kinase 5 activity regulates pain signaling (2006), Proc. Natl. Acad. Sci. USA, 103, 791-796.
[Shu 2007] Shu, F.; Lv, S.; Qin, Y.; Ma, X.; Wang, X.; Peng, X.; Luo, Y.; Xu, B.E.; Sun, X.; Wu, J. Functional characterization of human PFTK1 as a cyclin-dependent kinase (2007), Proc. Natl. Acad. Sci. USA, 104, 9248-9253.
[Moore 2007] Moore, N.L.; Narayanan, R.; Weigel, N.L. Cyclin dependent kinase 2 and the regulation of human progesterone receptor activity (2007), Steroids, 72, 202-209.
[Liu 2008] Liu, M.; Choi, S.; Cuny, G.D.; Ding, K.; Dobson, B.C.; Glicksman, M.A.; Auerbach, K.; Stein, R.L. Kinetic studies of Cdk5/p25 kinase: phosphorylation of tau and complex inhibition by two prototype inhibitors (2008), Biochemistry, 47, 8367-8377.
[Sen 2008] Sen, A.; Thom, M.; Nikolic, M.; Sisodiya, S.M. The potential role of cyclin-dependent kinase 5 in focal cortical dysplasia (2008), Dev. Neurosci., 30, 96-104.
[Liem 2008] Liem, D.A.; Zhao, P.; Angelis, E.; Chan, S.S.; Zhang, J.; Wang, G.; Berthet, C.; Kaldis, P.; Ping, P.; Maclellan, W.R. Cyclin-dependent kinase 2 signaling regulates myocardial ischemia/reperfusion injury (2008), J. Mol. Cell. Cardiol., 45, 610-616.
[Saito 2007] Saito, T.; Konno, T.; Hosokawa, T.; Asada, A.; Ishiguro, K.; Hisanaga, S. p25/cyclin-dependent kinase 5 promotes the progression of cell death in nucleus of endoplasmic reticulum-stressed neurons (2007), J. Neurochem., 102, 133-140.
[Paoletti 2008] Paoletti, P.; Vila, I.; Rife, M.; Lizcano, J.M.; Alberch, J.; Gines, S. Dopaminergic and glutamatergic signaling crosstalk in Huntingtons disease neurodegeneration: the role of p25/cyclin-dependent kinase 5 (2008), J. Neurosci., 28, 10090-10101.
[Cui 2007] Cui, X.; Fan, B.; Scholz, J.; Chen, Z. Roles of Arabidopsis cyclin-dependent kinase C complexes in cauliflower mosaic virus infection, plant growth, and development (2007), Plant Cell, 19, 1388-1402.
[Wang 2008a] Wang, S.; Fischer, P.M. Cyclin-dependent kinase 9: a key transcriptional regulator and potential drug target in oncology, virology and cardiology (2008), Trends Pharmacol. Sci., 29, 302-313.
[Aggarwal 2010] Aggarwal, P.; Vaites, L.P.; Kim, J.K.; Mellert, H.; Gurung, B.; Nakagawa, H.; Herlyn, M.; Hua, X.; Rustgi, A.K.; McMahon, S.B.; Diehl, J.A. Nuclear cyclin D1/CDK4 kinase regulates CUL4 expression and triggers neoplastic growth via activation of the PRMT5 methyltransferase (2010), Cancer Cell, 18, 329-340.
[Flores 2010] Flores, O.; Wang, Z.; Knudsen, K.E.; Burnstein, K.L. Nuclear targeting of cyclin-dependent kinase 2 reveals essential roles of cyclin-dependent kinase 2 localization and cyclin E in vitamin D-mediated growth inhibition (2010), Endocrinology, 151, 896-908.
[Ngompaza-Diarra 2012] Ngompaza-Diarra, J.; Bettayeb, K.; Gresh, N.; Meijer, L.; Oumata, N. Synthesis and biological evaluation of selective and potent cyclin-dependent kinase inhibitors (2012), Eur. J. Med. Chem., 56, 210-216.
[Hisanaga 2010] Hisanaga, S.; Endo, R. Regulation and role of cyclin-dependent kinase activity in neuronal survival and death (2010), J. Neurochem., 115, 1309-1321.
[Rovnak 2012] Rovnak, J.; Brewster, C.D.; Quackenbush, S.L. Retroviral cyclin enhances cyclin-dependent kinase-8 activity (2012), J. Virol., 86, 5742-5751.
[Menoyo 2013] Menoyo, S.; Ricco, N.; Bru, S.; Hernandez-Ortega, S.; Escote, X.; Aldea, M.; Clotet, J. Phosphate-activated cyclin-dependent kinase stabilizes G1 cyclin to trigger cell cycle entry (2013), Mol. Cell. Biol., 33, 1273-1284.
[Hizli 2013] Hizli, A.A.; Chi, Y.; Swanger, J.; Carter, J.H.; Liao, Y.; Welcker, M.; Ryazanov, A.G.; Clurman, B.E. Phosphorylation of eukaryotic elongation factor 2 (eEF2) by cyclin A-cyclin-dependent kinase 2 regulates its inhibition by eEF2 kinase (2013), Mol. Cell. Biol., 33, 596-604.
[Ishikawa 2011] Ishikawa, M.; Murata, T.; Sato, Y.; Nishiyama, T.; Hiwatashi, Y.; Imai, A.; Kimura, M.; Sugimoto, N.; Akita, A.; Oguri, Y.; Friedman, W.E.; Hasebe, M.; Kubo, M. Physcomitrella cyclin-dependent kinase A links cell cycle reactivation to other cellular changes during reprogramming of leaf cells (2011), Plant Cell, 23, 2924-2938.
[Gaamouche 2010] Gaamouche, T.; Manes, C.L.; Kwiatkowska, D.; Berckmans, B.; Koumproglou, R.; Maes, S.; Beeckman, T.; Vernoux, T.; Doonan, J.H.; Traas, J.; Inze, D.; De Veylder, L. Cyclin-dependent kinase activity maintains the shoot apical meristem cells in an undifferentiated state (2010), Plant J., 64, 26-37.
[Wang 2012] Wang, H.; Xu, Y.; Fang, Z.; Chen, S.; Balk, S.P.; Yuan, X. Doxycycline regulated induction of AKT in murine prostate drives proliferation independently of p27 cyclin dependent kinase inhibitor downregulation (2012), PLoS ONE, 7, e41330.
[Liberal 2012] Liberal, V.; Martinsson-Ahlzen, H.S.; Liberal, J.; Spruck, C.H.; Widschwendter, M.; McGowan, C.H.; Reed, S.I. Cyclin-dependent kinase subunit (Cks) 1 or Cks2 overexpression overrides the DNA damage response barrier triggered by activated oncoproteins (2012), Proc. Natl. Acad. Sci. USA, 109, 2754-2759.
[Vymetalova 2016] Vymetalova, L.; Havlicek, L.; Sturc, A.; Skraskova, Z.; Jorda, R.; Pospisil, T.; Strnad, M.; Krystof, V. 5-Substituted 3-isopropyl-7-[4-(2-pyridyl)benzyl]amino-1(2)H-pyrazolo[4,3-d]pyrimidines with anti-proliferative activity as potent and selective inhibitors of cyclin-dependent kinases (2016), Eur. J. Med. Chem., 110, 291-301.
[Zheng 2013] Zheng, F.; Quiocho, F.A. New structural insights into phosphorylation-free mechanism for full cyclin-dependent kinase (CDK)-cyclin activity and substrate recognition (2013), J. Biol. Chem., 288, 30682-30692.
[Fujino 2013] Fujino, A.; Fukushima, K.; Kubota, T.; Kosugi, T.; Takimoto-Kamimura, M. Crystal structure of human cyclin-dependent kinase-2 complex with MK2 inhibitor TEI-I01800: insight into the selectivity (2013), J. Synchrotron Radiat., 20, 905-909.
[Petrone 2016] Petrone, A.; Adamo, M.E.; Cheng, C.; Kettenbach, A.N. Identification of candidate cyclin-dependent kinase 1 (Cdk1) substrates in mitosis by quantitative phosphoproteomics (2016), Mol. Cell. Proteomics, 15, 2448-2461.
[Talapati 2020] Talapati, S.; Nataraj, V.; Pothuganti, M.; Gore, S.; Ramachandra, M.; Antony, T.; More, S.; Krishnamurthy, N. Structure of cyclin-dependent kinase 2 (CDK2) in complex with the specific and potent inhibitor CVT-313 (2020), Acta Crystallogr. Sect. F, 76, 350-356 .